Isopentenyl diphosphate biosynthesis via DXP pathway in Klebsiella pneumoniae subsp. pneumoniae (strain ATCC 700721 / MGH 78578)

Class: Isoprenoid biosynthesis

Sub-pathway: isopentenyl diphosphate from 1-deoxy-D-xylulose 5-phosphate
Step 2 of 6: 2-C-methyl-D-erythritol 4-phosphate cytidylyltransferase, gene ispD (KPN78578_30490), UniProt A6TD39, EC 2.7.7.60
  2-C-methyl-D-erythritol 4-phosphate + CTP + H(+) = 4-CDP-2-C-methyl-D-erythritol + diphosphate [RHEA:13429]
  Evidence for the pathway: by sequence model
Step 3 of 6: 4-diphosphocytidyl-2-C-methyl-D-erythritol kinase, gene ispE (KPN78578_22020), UniProt A6TAP2, EC 2.7.1.148
  4-CDP-2-C-methyl-D-erythritol + ATP = 4-CDP-2-C-methyl-D-erythritol 2-phosphate + ADP + H(+) [RHEA:18437]
  Evidence for the pathway: by sequence model
Step 4 of 6: 2-C-methyl-D-erythritol 2,4-cyclodiphosphate synthase, gene ispF (KPN78578_30480), UniProt A6TD38, EC 4.6.1.12
  4-CDP-2-C-methyl-D-erythritol 2-phosphate = 2-C-methyl-D-erythritol 2,4-cyclic diphosphate + CMP [RHEA:23864]
  Cofactors: a divalent metal cation
  Evidence for the pathway: by sequence model
Step 5 of 6: 4-hydroxy-3-methylbut-2-en-1-yl diphosphate synthase (flavodoxin), gene ispG (KPN78578_27940), UniProt A6TCD4, EC 1.17.7.3
  (2E)-4-hydroxy-3-methylbut-2-enyl diphosphate + oxidized [flavodoxin] + H2O + 2 H(+) = 2-C-methyl-D-erythritol 2,4-cyclic diphosphate + reduced [flavodoxin] [RHEA:43604]
  Cofactors: [4Fe-4S] cluster
  Function: Converts 2C-methyl-D-erythritol 2,4-cyclodiphosphate (ME-2,4cPP) into 1-hydroxy-2-methyl-2-(E)-butenyl 4-diphosphate.
  Evidence for the pathway: by sequence model
Step 6 of 6: 4-hydroxy-3-methylbut-2-enyl diphosphate reductase, gene ispH (KPN78578_00230), UniProt A6T4G3, EC 1.17.7.4
  isopentenyl diphosphate + 2 oxidized [2Fe-2S]-[ferredoxin] + H2O = (2E)-4-hydroxy-3-methylbut-2-enyl diphosphate + 2 reduced [2Fe-2S]-[ferredoxin] + 2 H(+) [RHEA:24488]
  dimethylallyl diphosphate + 2 oxidized [2Fe-2S]-[ferredoxin] + H2O = (2E)-4-hydroxy-3-methylbut-2-enyl diphosphate + 2 reduced [2Fe-2S]-[ferredoxin] + 2 H(+) [RHEA:24825]
  Cofactors: [4Fe-4S] cluster
  Evidence for the pathway: by sequence model
